SPDYE14 (Homo sapiens): relations recorded in Comparative Toxicogenomics Database

SPDYE14 is affected by Lactic Acid [PMID 30851411].